CDP-diacylglycerol biosynthesis I

Organism: Arabidopsis thaliana
Source: AraCyc PMN 17

Identifier: PWY-5667
Pathway class: CDP-diacylglycerol Biosynthesis
Part of: superpathway of phospholipid biosynthesis II (plants); phosphatidylglycerol biosynthesis II
Linked pathways: glycerone phosphate -> glycolysis IV; a CDP-diacylglycerol -> cardiolipin biosynthesis II

Summary:
Supporting evidence for this pathway in Arabidopsis thaliana col: This pathway is on the list of Common Viridiplantae Pathways (CVP) generated for the COMET project, which includes pathways that are thought to be present in all or most Viridiplantae species including algae. All UPP pathways are automatically imported into databases regardless of Pathologic predictions. Summary from MetaCyc: General Background Phospholipids are important membrane components. Most of the phospholipids belong to the category of phosphoglycerides. The simplest phosphoglycerides, which are known as phosphatidate (or diacylglycerol phosphate), are composed of a glycerol molecule attached to two fatty acids and one phosphate group. The carboxyl group of each fatty acid is esterified to the hydroxyl groups on carbon-1 and carbon-2 of the glycerol molecule, while the phosphate group is attached to carbon-3 by an ester link. Phosphatidates are precursors for many phosphoglycerides found in animals, plants and yeast, including a phosphatidylinositol, a 3-O-sn-phosphatidyl-L-serine, an L-1-phosphatidylethanolamine, and a cardiolipin. As part of the synthesis of phosphoglycerides, either the phosphatidate or the modifying compound need to be activated by CTP. In some cases, the modifying compound is activated, as in the case of choline and ethanolamine, which form CDP-choline and CDP-ethanolamine, respectively. However, in the case of other compounds, such as L-serine and myo-inositol, the phosphatidate is activated first, forming a CDP-diacylglycerol, which then reacts with the modifying compound to form the phosphoglyceride. About This Pathway This pathway describes the biosynthesis of a CDP-diacylglycerol in eukaryotes and some Gram-negative bacteria (primarily the Gammaproteobacteria). In this pathway the production of the intermediate a 1-acyl-sn-glycerol 3-phosphate is catalyzed by the membrane-bound enzyme glycerol-3-phosphate acyltransferase. The bacterial enzyme, encoded by EG10740, can utilize either an acyl-[acyl-carrier protein] or a long-chain acyl-CoA thioesters as the acyl donors, while the eukaryotic enzymes can only accept the acyl-CoA thiesters. The addition of the second acyl moiety is catalyzed by 1-acylglycerol-3-phosphate O-acyltransferase. The bacterial enzyme, which is universally expressed in all bacteria, is encoded by EG11377. As in the case of PlsB, the bacterial enzyme can utilize either a fatty acyl-[acp] or an acyl-CoA thioester as the acyl donor, while the eukaryotic enzyme can only accept acyl-CoA thioesters. A pathway that describes the usage of fatty acyl-[acp] donors can be found at CDP-diacylglycerol biosynthesis II. It should be noted that most bacteria utilize a different route for the synthesis of a 1-acyl-sn-glycerol 3-phosphate, as described in CDP-diacylglycerol biosynthesis III. More information can be found in superpathway of phospholipid biosynthesis II (plants).

Reactions in order:
1. glycerone phosphate + NAD(P)H + H+ => sn-glycerol 3-phosphate + NAD(P)+ (EC 1.1.1.94; GLYC3PDEHYDROGBIOSYN-RXN)
   enzyme: glycerol-3-phosphate dehydrogenase (NAD(P)+), encoded by GPDHp (AT5G40610); located in chloroplast. Note: GPDHp is one of the plastidic glycerol-3-phosphate dehydrogenases found in Arabidopsis thaliana. Its enzyme activity was confirmed through complementation of the gpsA mutant from E.coli and from in vitro enzymatic analyses. The N-terminal 55 amino acids of this protein were sufficient to direct a GFP fusion protein to the chloroplasts in mesophyll protoplasts.
2. an acyl-CoA + sn-glycerol 3-phosphate => a 1-acyl-sn-glycerol 3-phosphate + coenzyme A (EC 2.3.1.15; RXN-1381)
   enzyme: glycerol-3-phosphate 1-O-acyltransferase, encoded by AT5G60620, AT4G01950, AT3G11325
   enzyme: glycerol-3-phosphate O-acyltransferase, encoded by GPAT8 (AT4G00400); evidence: PMID 12897259. Note: Glycerol-3-phosphate acyltransferase (GPAT) catalyzes the acylation reaction at the sn-1 position of glycerol 3-phosphate. The plant cell contains three types of GPAT, which are located in the chloroplasts, mitochondria and cytoplasm. The enzyme in chloroplasts is soluble and uses acyl-(acyl-carrier protein) as the acyl donor, whereas the enzymes in the mitochondria and the cytoplasm are bound to membranes and use acyl-CoA as the acyl donor [PMID 7678766, 9370311]. Eight GPAT genes have been identified in Arabidopsis [PMID 12897259]. GPAT1 was shown to encode a mitochondrial enzyme [PMID 12897259]. GPAT4, GPAT5 and GPAT8 were shown to be essential for cutin biosynthesis [PMID 17259262, 17991776]. GPAT2, GPAT3, GPAT6 and GPAT7 have not been characterized yet. Double knockouts gpat4/gpat8 were strongly reduced in cutin and were less resistant to desiccation and to infection by fungus. They also showed striking defects in stomata structure. Overexpression of GPAT4 or GPAT8 in Arabidopsis increased the content of C16 and C18 cutin monomers in leaves and stems by 80%.
   enzyme: glycerol-3-phosphate O-acyltransferase, encoded by GPAT6 (AT2G38110), AT5G06090, AT3G11430, GPAT4 (AT1G01610)
   enzyme: Glycerol-3-phosphate acyltransferase, chloroplastic, encoded by ATS1 (AT1G32200); located in chloroplast stroma
   enzyme: glycerol-3-phosphate O-acyltransferase, encoded by GPAT1 (AT1G06520); located in mitochondrion, endoplasmic reticulum membrane; evidence: PMID 12897259, 15806101. Note: GPAT1 encodes a membrane-associated mitochondrial localized protein with glycerol-3-phosphate acyltransferase activity, based on genetic complementation of a yeast mutant [PMID 12897259]. The transcript is expressed in flower buds, siliques, leaves, and roots based on Northern blots [PMID 12897259] and it has been associated with several tissues via microarray expression analysis, as well [PMID 15806101]. Homozygous mutant gpat1 plants are male sterile due to aberrant tapetal degradation and pollen development. These mutants also have abnormal glycerolipid levels [PMID 12897259]. Substrate specificity assays in yeast extracts demonstrated that GPAT1 seems to be quite specific for sn-glycerol 3-phosphate (G-3-P) because the levels of G-3-P acylation do not show any reduction when dihydroxyacetone phosphate, lysophosphatidic acid, or sterols are added to the reaction mixture. In contrast the enzyme appears to accept several different saturated and unsaturated acyl:CoA donors. In the absence of 5 mM EDTA in the reaction mixture, the highest levels of sn-glycerol 3-phosphate acylation occured in the presence of C16:1-CoA and C18:1-CoA. However, in the presence of 5 mM EDTA, the acyl-donor preference shifted and C18:0-CoA was the best substrate [PMID 12897259].
3. an acyl-CoA + a 1-acyl-sn-glycerol 3-phosphate => a 1,2-diacyl-sn-glycerol 3-phosphate + coenzyme A (EC 2.3.1.51; RXN-1623)
   enzyme: 1-acylglycerol-3-phosphate O-acyltransferase, encoded by AT1G75020, AT3G47170, AT1G64670, AT4G24160, AT5G23110, AT1G80950, ATS2 (AT4G30580), AT3G18850, AT1G51260, AT3G57650
4. CTP + a 1,2-diacyl-sn-glycerol 3-phosphate + H+ => a CDP-diacylglycerol + pyrophosphate (EC 2.7.7.41; CDPDIGLYSYN-RXN)
   enzyme: NAD(P)H-quinone oxidoreductase subunit 5, chloroplastic, encoded by ATCG01010
   enzyme: phosphatidate cytidylyltransferase, encoded by AT3G47630, CDS2 (AT4G22340), CDS3 (AT4G26770)
   enzyme: phosphatidate cytidylyltransferase, encoded by CDS4 (AT2G45150), CDS5 (AT3G60620); located in plastid membrane, plastid
   enzyme: CDP-diacylglycerol synthase, encoded by CDS1 (AT1G62430); evidence: PMID 9085581. Note: A cDNA was cloned for the Arabidopsis CDP-diacylglycerol synthase (CDS). The CDS protein sequence does not contain any organelle targeting signal. The enzyme activity encoded by this clone was demonstrated by herterologous expression in E. coli. No further enzyme property information is available.

Genes (29): GPDHp, GPAT9, GPAT8, GPAT6, GPAT7, ATS1, GPAT3, GPAT5, GPAT4, GPAT1, AT3G11325, LPAT4, AT3G47170, BDG1, AT4G24160, AT5G23110, AT1G80950, ATS2, LPAT5, LPAT3, LPAT2, ndhF, AT3G47630, CDS4, CDS5, CDS1, CDS2, AT4G26770, GPAT2
